The cell growth and regulatory network formed by regulators whose targets were altered by hypoxia
Deletion of a subgroup of ribosome-related genes minimizes hypoxia-induced changes and confers hypoxia tolerance. Ajit N. Shah, et al. Physiol Genomics. 2011 Jul;43(14):855-872. PMC3138337, F8

The cell growth and regulatory network formed by regulators whose targets were altered by hypoxia. The network was constructed by using Pathway Studio (version 7.1, Ariadne Genomics). Shown here are the regulators that exhibit interactions and connections with other regulators or cell growth. Each line or arrow indicates a previously identified biochemical or genetic interaction. “+” indicates a positive effect, while a stop line indicates a negative effect.

Text mining of the figure suggests these Homo sapiens genes: FHL1, HSF1
